A KEGG ortholog group

## Pathways
FoxO signaling pathway (map04068)
Cell cycle (map04110)
PI3K-Akt signaling pathway (map04151)
Cellular senescence (map04218)
Human papillomavirus infection (map05165)
Viral carcinogenesis (map05203)

## Diseases
Brunet-Wagner neurodevelopmental syndrome (H02613)

## Functional classification
KEGG Orthology (KO) > Brite Hierarchies > Protein families: genetic information processing > Transcription factors
Transcription factors > Eukaryotic type > Other transcription factors > Pocket domain Rb

Name of this ortholog: retinoblastoma-like protein 2
KEGG ortholog K16332
Symbol: RBL2

## Genes in model organisms
Homo sapiens (human): RBL2
Mus musculus (house mouse): Rbl2
Rattus norvegicus (rat): Rbl2
Danio rerio (zebrafish): rbl2

## References
Hannon GJ et al. Isolation of the Rb-related p130 through its interaction with CDK2 and cyclins. Genes Dev 7:2378-91 (1993) PMID:8253384
Hurford RK Jr et al. pRB and p107/p130 are required for the regulated expression of different sets of E2F responsive genes. Genes Dev 11:1447-63 (1997) PMID:9192872
Claudio PP et al. The retinoblastoma family: twins or distant cousins? Genome Biol 3:reviews3012 (2002) doi:10.1186/gb-2002-3-9-reviews3012
